Organism: Escherichia coli str. K-12 substr. MG1655
Source: Abasy Atlas
Method: natural decomposition of the regulatory network into locally independent modules

Genes:
- paaX: PaaX
- paaY: 2-hydroxycyclohepta-1,4,6-triene-1-carboxyl-CoA thioesterase
- paaZ: oxepin-CoA hydrolase/3-oxo-5,6-dehydrosuberyl-CoA semialdehyde dehydrogenase

Regulatory module: Module M56.30: phenylacetate catabolic process
Enriched processes: phenylacetate catabolic process (GO:0010124, q = 8.4e-06)
